A logical model

Compartments: extracellular; cytosol

Species
- IL18 [extracellular]: symbol S_3; fixed
- TCR [extracellular]: symbol S_5; fixed
- IFNb [extracellular]: symbol S_6; fixed
- IL12 [extracellular]: symbol S_7; fixed
- IRAK [cytosol]: symbol S_1; initial 0; levels 0-1. Interleukin-1 receptor-associated kinase 1 [Homo sapiens (human)] UniProt ID: P51617 Gene Name: IRAK1 NCBI Gene ID: 3654
- IL12R [cytosol]: symbol S_2; initial 0; levels 0-1. Interleukin 12 receptor, beta 1 [Homo sapiens(human)] UniProt ID: P42701 Gene Name: IL12RB1 NCBI Gene ID: 3594 Interleukin 12 receptor, beta 2 [Homo sapiens(human)] UniProt ID: Q99665 Gene Name: IL12RB2 NCBi Gene ID: 3595
- STAT6 [cytosol]: symbol S_4; initial 0; levels 0-1. Signal transducer and activator of transcription 6, interleukin-4 induced [Homo sapiens(human)] UniProt ID: P42226 Gene Name: STAT6 NCBI Gene ID: 6778
- STAT4 [cytosol]: symbol S_8; initial 0; levels 0-1. Signal transducer and activator of transcription 4 [Homo sapiens(human)] UniProt ID: Q14765 Gene Name: STAT4 NCBI Gene ID: 6775
- IFNgR [cytosol]: symbol S_9; initial 0; levels 0-1. interferon gamma receptor 1 [Homo sapiens (human)] Uniprot ID: P15260 Gene Name: IFNGR1 NCBI Gene ID: 3459 Interferon gamma receptor2 (interferon gamma transducer 1) [Homo sapiens (human)] Uniprot ID: P38484 Gene Name: IFNGR2 NCBI Gene ID: 3460
- IL10R [cytosol]: symbol S_10; initial 0; levels 0-1. Interleukin 10 receptor
- STAT1 [cytosol]: symbol S_11; initial 0; levels 0-1. Signal transducer and activator of transcription 1 Uniport ID: P42224 Gene Name: STAT1 Gene ID: 6772
- IL4R [cytosol]: symbol S_12; initial 0; levels 0-1. Interleukin 4 receptor [Homo sapiens (human)] UniProt ID: P24394 Gene Name: IL4R NCBI Gene ID: 3566
- IL18R [cytosol]: symbol S_13; initial 0; levels 0-1. Interleukin 18receptor 1 [Homo sapiens (human)] UniProt ID: Q13478 Gene Name: IL18R1 NCBI Gene Name: 8809
- SOCS1 [cytosol]: symbol S_14; initial 0; levels 0-1. Suppressor of cytokine signaling 1 Uniprot ID: O15524 Gene Name: SOCS1 Gene ID: 8651
- JAK1 [cytosol]: symbol S_15; initial 0; levels 0-1
- GATA3 [cytosol]: symbol S_16; initial 0; levels 0-1. Gene Name: GATA3 GATA binding protein 3 [Homo sapiens(human)] NCBI Gene ID: 2625 UniProt Accession ID: P23771
- IFNbR [cytosol]: symbol S_17; initial 0; levels 0-1. interferon beta receptor [Homo sapiens (human)]
- NFAT [cytosol]: symbol S_18; initial 0; levels 0-1. Nuclear factor of activated T-cells, cytoplasmic 1 Uniprot ID: O95644 Gene: NFATC1
- STAT3 [cytosol]: symbol S_19; initial 0; levels 0-1. Signal transducer and activator of transcription 3 Uniprot ID: P40763 Gene: STAT3
- IL4 [cytosol]: symbol S_20; initial 0; levels 0-1. Interleukin 4 [Homo sapiens (human)] UniProt ID: P05112 Gene Name: IL4 NCBI Gene ID: 3565
- IFNg [cytosol]: symbol S_21; initial 0; levels 0-1. Interferon, gamma [Homo sapiens(human)] UniProt Accession ID: P01579 Gene Name: IFNG NCBI Gene ID: 3458
- Tbet [cytosol]: symbol S_22; initial 0; levels 0-1. T-box expressed in T cells T-box 21 (TBX21) UniProt Accession ID: Q9UL17 Gene Name: TBX21 NCBI Gene ID: 30009 Eomesodermin homolog (Xenopus laevis) (EOMES) UniProt Accession ID: P79944 Gene Name: tbx21 NCBI Gene ID: 495078
- IL10 [cytosol]: symbol S_23; initial 0; levels 0-1. Interleukin 10

Logical rules
- IRAK [cytosol]: level 1 if S_13 = 1; otherwise 0
   inputs: IL18R [cytosol] (activates)
   IRAK is activated by IL18R
- IL12R [cytosol]: level 1 if S_7 = 1; otherwise 0
   inputs: IL12 [extracellular] (activates)
   IL12 receptor is activated by IL12.
- STAT6 [cytosol]: level 1 if S_12 = 1; otherwise 0
   inputs: IL4R [cytosol] (activates)
   IL4R is activated by STAT6
- STAT4 [cytosol]: level 1 if S_2 = 1 and not (S_16 = 1); otherwise 0
   inputs: IL12R [cytosol] (activates), GATA3 [cytosol] (inhibits)
   IL12R activates whereas GATA3 inhibits STAT4.
- IFNgR [cytosol]: level 1 if S_21 = 1; otherwise 0
   inputs: IFNg [cytosol] (activates)
   IFNg receptor is activated by IFNg.
- IL10R [cytosol]: level 1 if S_23 = 1; otherwise 0
   inputs: IL10 [cytosol] (activates)
   IL receptor is activated by its ligand, IL10
- STAT1 [cytosol]: level 1 if S_15 = 1 or S_17 = 1; otherwise 0
   inputs: IFNbR [cytosol] (activates), JAK1 [cytosol] (activates)
   STAT1 is activated by IFNgR OR JAK1.
- IL4R [cytosol]: level 1 if S_20 = 1 and not (S_14 = 1); otherwise 0
   inputs: IL4 [cytosol] (activates), SOCS1 [cytosol] (inhibits)
   IL4 receptor is activated by IL4, and inhibited by SOCS1.
- IL18R [cytosol]: level 1 if S_3 = 1 and not (S_4 = 1); otherwise 0
   inputs: IL18 [extracellular] (activates), STAT6 [cytosol] (inhibits)
   IL18R is activated by IL18, and inhibited by STAT6
- SOCS1 [cytosol]: level 1 if S_11 = 1 or S_22 = 1; otherwise 0
   inputs: Tbet [cytosol] (activates), STAT1 [cytosol] (activates)
   STAT1 or Tbet can activate SOCS1
- JAK1 [cytosol]: level 1 if S_9 = 1 and not (S_14 = 1); otherwise 0
   inputs: SOCS1 [cytosol] (inhibits), IFNgR [cytosol] (activates)
- GATA3 [cytosol]: level 1 if S_16 = 1 and not (S_22 = 1) or S_4 = 1 and not (S_22 = 1); otherwise 0
   inputs: Tbet [cytosol] (inhibits), GATA3 [cytosol] (activates), STAT6 [cytosol] (activates)
   GATA3 is activated by STAT6 or GATA3. GATA3 is inhibited by T-bet.
- IFNbR [cytosol]: level 1 if S_6 = 1; otherwise 0
   inputs: IFNb [extracellular] (activates)
   IFNbR is activated upon ligand binding (INFb)
- NFAT [cytosol]: level 1 if S_5 = 1; otherwise 0
   inputs: TCR [extracellular] (activates)
   NFAT is activated by TCR
- STAT3 [cytosol]: level 1 if S_10 = 1; otherwise 0
   inputs: IL10R [cytosol] (activates)
   Stat3 is activated by IL10R
- IL4 [cytosol]: level 1 if S_16 = 1 and not (S_11 = 1); otherwise 0
   inputs: GATA3 [cytosol] (activates), STAT1 [cytosol] (inhibits)
   IL4 is activated by GATA3, and inihibited by STAT1.
- IFNg [cytosol]: level 1 if S_1 = 1 and not (S_19 = 1) or S_22 = 1 and not (S_19 = 1) or S_18 = 1 and not (S_19 = 1) or S_8 = 1 and not (S_19 = 1); otherwise 0
   inputs: IRAK [cytosol] (activates), NFAT [cytosol] (activates), Tbet [cytosol] (activates), STAT3 [cytosol] (inhibits), STAT4 [cytosol] (activates)
   IFNg is activated by Tbet, STAT4, OR IRAK.
- Tbet [cytosol]: level 1 if S_22 = 1 and not (S_16 = 1) or S_11 = 1 and not (S_16 = 1); otherwise 0
   inputs: Tbet [cytosol] (activates), GATA3 [cytosol] (inhibits), STAT1 [cytosol] (activates)
   Tbet is activated by STAT1 or Tbet. GATA3 inhibits Tbet.
- IL10 [cytosol]: level 1 if S_16 = 1; otherwise 0
   inputs: GATA3 [cytosol] (activates)
   GATA3 induces IL10.

This is T cell differentiation (SBML model, repository sybila/bn-ck-analysis).

Publication: PMID 16542429

Regulatory network governing the differentiation of CD4+ T cells.